Organism: Homo sapiens

Components:
- TRAF3 (TNF receptor-associated factor 3, UniProt Q13114)
- MAVS (Mitochondrial antiviral-signaling protein, UniProt Q7Z434)

EC: 2.3.2.27
Evidence: biological system reconstruction evidence based on inference from background scientific knowledge used in manual assertion (ECO:0005547)
References: PMID 21200404, PMID 25847972

Complex: MAVS-TRAF3 E3 ubiquitin ligase complex
Complex Portal accession: CPX-6037

E3 ubiquitin-protein ligase complexes that is activated upon RNA virus infection, it ubiquitinates PYCARD (ASC, Q9ULZ3) at Lys174, a critical step for speck formation and inflammasome activation. MAVS-TRAF3 complex initiates type I IFN signalling and leads to activation of TBK1-IKKepsilon kinase (CPX-6038) which in turn phosphorylates and activates transcription factors IRF3 (Q14653) and IRF7 (Q92985).

Gene Ontology: defense response to virus (GO:0051607); type I interferon signaling pathway (GO:0060337); ubiquitin protein ligase activity (GO:0061630); ubiquitin ligase complex (GO:0000151)